Curated chemical-gene interactions, Comparative Toxicogenomics Database
Organism: Homo sapiens

The compound results in decreased activity of protein:
- ALOX5 (PMID 12629151)

Interactions in context:
- PON1 protein affects the metabolism of the compound (PMID 12963475, 15772423)
- PON2 protein affects the metabolism of the compound (PMID 15772423)
- PON3 protein affects the metabolism of the compound (PMID 15772423)

Compound: 5-hydroxyeicosatetraenoic acid lactone (MeSH C047651)
